MNXR154554: reaction in the MetaNetX namespace

Reaction: 1000 Aldehyde (MNXM1092545) + 1000 NAD(+) (MNXM8) = 41 Beta hydroxy dodecanoic acid (MNXM1092603) + 15 Decanoic acid (MNXM1092834) + 48 Dodecanoic acid (MNXM1092907) + 17 Heptadecanoic acid (MNXM1093151) + 16 Heptadecenoic acid (MNXM1093154) + 281 Hexadecanoic acid (MNXM1093159) + 192 Hexadecenoic acid (MNXM1093163) + 8 Octadecanoic acid (MNXM1093478) + 375 Octadecenoic acid (MNXM1093483) + 3 Pentadecanoic acid (MNXM1093931) + 3 Tetradecanoic acid (MNXM1094280) + 1000 NADH (MNXM10)
Not balanced or not checked.
Compounds:
- Aldehyde (MNXM1092545; biggM:aldehyde)
- NAD(+) (MNXM8; chebi:57540), C21H26N7O14P2, charge -1, SMILES NC(=O)C1=CC=C[N+]([C@@H]2O[C@H](COP(=O)([O-])OP(=O)([O-])OC[C@H]3O[C@@H](N4C=NC5=C4N=CN=C5N)[C@H](O)[C@@H]3O)[C@@H](O)[C@H]2O)=C1
- Beta hydroxy dodecanoic acid (MNXM1092603; biggM:bhdodec)
- Decanoic acid (MNXM1092834; biggM:decacid)
- Dodecanoic acid (MNXM1092907; biggM:dodecacid)
- Heptadecanoic acid (MNXM1093151; biggM:hepadecacid)
- Heptadecenoic acid (MNXM1093154; biggM:hepedecacid)
- Hexadecanoic acid (MNXM1093159; biggM:hexadecacid)
- Hexadecenoic acid (MNXM1093163; biggM:hexedecacid)
- Octadecanoic acid (MNXM1093478; biggM:octadecacid)
- Octadecenoic acid (MNXM1093483; biggM:octedecacid)
- Pentadecanoic acid (MNXM1093931; biggM:pendecacid)
- Tetradecanoic acid (MNXM1094280; biggM:tetdecacid)
- NADH (MNXM10; chebi:57945), C21H27N7O14P2, charge -2, SMILES NC(=O)C1=CN([C@@H]2O[C@H](COP(=O)([O-])OP(=O)([O-])OC[C@H]3O[C@@H](N4C=NC5=C4N=CN=C5N)[C@H](O)[C@@H]3O)[C@@H](O)[C@H]2O)C=CC1

The same reaction in each source database:
- BiGG ALDDHYD: Nicotinamide adenine dinucleotide - reduced + 0.015 Decanoic acid + 0.048 Dodecanoic acid + 0.003 Tetradecanoic acid + 0.003 Pentadecanoic acid + 0.281 Hexadecanoic acid + 0.192 Hexadecenoic acid + 0.017 Heptadecanoic acid + 0.016 Heptadecenoic acid + 0.008 Octadecanoic acid + 0.375 Octadecenoic acid + 0.041 Beta hydroxy dodecanoic acid = Nicotinamide adenine dinucleotide + Aldehyde
